PPAPDC2, phosphatidic acid phosphatase type 2 domain containing 2 (Macaca mulatta)

Lipid-related gene in the LIPID MAPS Proteome Database (LMP014659). Gene ID 695188.

Alternate names: presqualene diphosphate phosphatase;
Map Location: chromosome:15